Ribose import ATP-binding protein RbsA (rbsA, PA1947)

Organism: Pseudomonas aeruginosa PAO1
Location: Cell inner membrane; Peripheral membrane protein
General function: Involved in nucleotide binding
Specific function: Part of the ABC transporter complex RbsABCD involved in ribose import. Responsible for energy coupling to the transport system

Reactions:
Adenosine triphosphate + Water + monosaccharide(Out) => ADP + Inorganic phosphate + monosaccharide(In)

Metabolites:
Adenosine triphosphate; ADP; beta-D-Ribopyranose; Hydrogen ion; Inorganic phosphate; Phosphate; Ribose; Water

Gene Ontology:
Component: cell part; membrane
Function: adenyl nucleotide binding; adenyl ribonucleotide binding; ATP binding; ATPase activity; binding; carbohydrate transmembrane transporter activity; carbohydrate-transporting ATPase activity; catalytic activity; hydrolase activity; hydrolase activity, acting on acid anhydrides; hydrolase activity, acting on acid anhydrides, in phosphorus-containing anhydrides; nucleoside binding; nucleoside-triphosphatase activity; nucleotide binding; purine nucleoside binding; pyrophosphatase activity; substrate-specific transmembrane transporter activity; transmembrane transporter activity; transporter activity
Process: carbohydrate transport; establishment of localization; transport